PTGER2, prostaglandin E receptor 2 (subtype EP2), 53kDa (Homo sapiens)

Lipid-related gene in the LIPID MAPS Proteome Database (LMP001999). Gene ID 5732. UniProt P43116.

Synonyms: EP2
Map Location: 14q22
Summary: This gene encodes a receptor for prostaglandin E2, a metabolite of arachidonic acid which has different biologic activities in a wide range of tissues. Mutations in this gene are associated with aspirin-induced susceptibility to asthma. [provided by RefSeq, Oct 2009]
Function: Receptor for prostaglandin E2 (PGE2). The activity of this receptor is mediated by G(s) proteins that stimulate adenylate cyclase. The subsequent raise in intracellular cAMP is responsible for the relaxing effect of this receptor on smooth muscle.
Similarity: Belongs to the G-protein coupled receptor 1 family.
Subcellular Location: Cell membrane; Multi-pass membrane protein.
Tissue Specificity: Placenta and lung.
KEGG pathways: cAMP signaling pathway; Inflammatory mediator regulation of TRP channels
GO function: prostaglandin E receptor activity (TAS)
GO process: adenylate cyclase-activating G-protein coupled receptor signaling pathway (ISS); cellular response to prostaglandin E stimulus (ISS); G-protein coupled receptor signaling pathway (TAS); regulation of cell proliferation (IEA); response to lipopolysaccharide (IEA)
GO component: integral component of plasma membrane (TAS); plasma membrane (TAS)
Domains: G protein-coupled receptor, rhodopsin-like; GPCR, rhodopsin-like, 7TM; Prostanoid EP2 receptor; Prostanoid receptor